REX2 (SGD:S000004049)
Organism: Saccharomyces cerevisiae S288C
Type: Gene Ontology causal activity model

Annotated activities:
- REX2 has 3'-5'-RNA exonuclease activity [mutant phenotype: PMID 10716935]
- REX2 acts in exonucleolytic trimming to generate mature 3'-end of 5.8S rRNA from tricistronic rRNA transcript (SSU-rRNA, 5.8S rRNA, LSU-rRNA) [genetic interaction: PMID 10716935]
- REX2 acts in U4 snRNA 3'-end processing [mutant phenotype: PMID 10716935]
- REX2 acts in U5 snRNA 3'-end processing [genetic interaction: PMID 10716935]
Other statements:
- REX2 (located in mitochondrion) [high throughput direct assay: PMID 16823961]
- exonucleolytic trimming to generate mature 3'-end of 5.8S rRNA from tricistronic rRNA transcript (SSU-rRNA, 5.8S rRNA, LSU-rRNA)